Pathway: glycerophospholipid metabolism
Organism: Escherichia coli O81 (strain ED1a)

Class: Membrane lipid metabolism

Member: Glycerol-3-phosphate dehydrogenase [NAD(P)+], gene gpsA (ECED1_4294), UniProt B7N254, EC 1.1.1.94
  dihydroxyacetone phosphate + NADH + H(+) => sn-glycerol 3-phosphate + NAD(+) [RHEA:11092]
  dihydroxyacetone phosphate + NADPH + H(+) => sn-glycerol 3-phosphate + NADP(+) [RHEA:11096]
  Location: Cytoplasm
  Evidence for the pathway: by sequence model
